Scopolamine
Rattus norvegicus, Comparative Toxicogenomics Database, MeSH D012601

Scopolamine results in decreased expression of mRNA:
- Arc, Arl4d, Camkk2, Cartpt, Cd3e, Ddc, Dusp5, Dusp6, Egr1, Egr2, Eml1, Fos, Gypc, Homer1, Junb, Klf2, Klf4, Nr1d1, Nr4a1, Rem2, Rgs7bp, Robo3, S100a4, Tnrc6a, Vgf (PMID 17540011)
- ABCB1, Arg2, Coch, Cxcr5, Egfr, Gpc3, Mapt, Pgam1, Prkra, Psen2, Rapgef3 (PMID 12818353)
- Htr6 (PMID 19733250)
- Kcnd2 (PMID 12579815)

Scopolamine results in increased expression of mRNA:
- Abcg1, Apba1, Aplp2, Cacna1d, Coro1b, Cox5b, Dio2, Eif2s1, Hspa2, Itpr1, Madd, Pdcd4, Rraga, S1pr1, Scamp2 (PMID 12818353)
- Bcat1, Cdkl4, Cryab, Dguok, Gabbr1, Gjb2, Htr2c, Pdyn, Rab14, Sult1a1, Tpd52l1 (PMID 17540011)
- Ifng, Il1b, Il6, Tnf (PMID 21161262)
- Kcna4, Kcnb1 (PMID 12579815)
- Nqo2 (PMID 20861374)

Scopolamine results in increased expression of protein:
- Bax (PMID 27346436)
- Fos (PMID 17920665)
- Prep (PMID 18318186)
- Syp (PMID 20188767)

Scopolamine results in decreased expression of protein:
- Bcl2, Nfe2l2 (PMID 27346436)
- Chrm1 (PMID 28837785)
- Muc5ac (PMID 21161262)

Scopolamine results in decreased activity of protein:
- Ache (PMID 11814146)
- Cat (PMID 27346436)

Scopolamine results in increased activity of protein:
- Ache (PMID 20871768)

Scopolamine results in decreased phosphorylation of protein:
- Akt1 (PMID 27346436)

Scopolamine results in increased cleavage of protein:
- Casp3 (PMID 27346436)

Scopolamine results in decreased secretion of protein:
- Ngf (PMID 27346436)

Interactions in context:
- Ascorbic Acid inhibits the reaction [Scopolamine results in decreased activity of ACHE protein] (PMID 11814146)
- Canagliflozin inhibits the reaction [Scopolamine results in increased activity of ACHE protein] (PMID 28837785)
- Galantamine inhibits the reaction [Scopolamine results in increased activity of ACHE protein] (PMID 28837785)
- stevioside inhibits the reaction [Scopolamine results in increased activity of ACHE protein] (PMID 20871768)
- Vitamin E inhibits the reaction [Scopolamine results in decreased activity of ACHE protein] (PMID 11814146)
- [[[AVP binds to and results in increased activity of AVPR1A protein] which results in increased abundance of Calcium] which results in increased activity of CHRM1 protein] which results in decreased susceptibility to Scopolamine (PMID 11553362)
- Galantamine inhibits the reaction [Scopolamine results in increased expression of BAX protein] (PMID 27346436)
- intybin inhibits the reaction [Scopolamine results in increased expression of BAX protein] (PMID 27346436)
- Galantamine inhibits the reaction [Scopolamine results in decreased expression of BCL2 protein] (PMID 27346436)
- intybin inhibits the reaction [Scopolamine results in decreased expression of BCL2 protein] (PMID 27346436)
- Scopolamine inhibits the reaction [Dizocilpine Maleate affects the expression of BDNF mRNA] (PMID 8405262)
- Scopolamine inhibits the reaction [Pilocarpine results in increased expression of BDNF mRNA] (PMID 8635431)
- Galantamine inhibits the reaction [Scopolamine results in increased cleavage of CASP3 protein] (PMID 27346436)
- intybin inhibits the reaction [Scopolamine results in increased cleavage of CASP3 protein] (PMID 27346436)
- Galantamine inhibits the reaction [Scopolamine results in decreased activity of CAT protein] (PMID 27346436)
- intybin inhibits the reaction [Scopolamine results in decreased activity of CAT protein] (PMID 27346436)
- Canagliflozin affects the reaction [Scopolamine results in decreased expression of CHRM1 protein] (PMID 28837785)
- Scopolamine affects the reaction [SK&F 82958 results in increased expression of EGR1 mRNA] (PMID 8861055)
- [Scopolamine co-treated with 2,3,4,5-Tetrahydro-7,8-dihydroxy-1-phenyl-1H-3-benzazepine] results in increased expression of EGR1 mRNA (PMID 8861055)
- Physostigmine inhibits the reaction [Scopolamine promotes the reaction [SK&F 82958 results in increased expression of FOS mRNA]] (PMID 11337201)
- Ro4368554 inhibits the reaction [Scopolamine results in increased expression of FOS protein] (PMID 17920665)
- Scopolamine affects the reaction [SK&F 82958 results in increased expression of FOS mRNA] (PMID 8861055)
- [Scopolamine co-treated with 2,3,4,5-Tetrahydro-7,8-dihydroxy-1-phenyl-1H-3-benzazepine] results in increased expression of FOS mRNA (PMID 8861055)
- Scopolamine inhibits the reaction [Haloperidol results in increased expression of FOS protein] (PMID 1393566)
- Scopolamine promotes the reaction [SK&F 82958 results in increased expression of FOS mRNA] (PMID 11337201)
- [Histamine binds to and results in increased activity of HRH1 protein] which results in decreased susceptibility to Scopolamine (PMID 19215234)
- Pyrilamine inhibits the reaction [[Histamine binds to and results in increased activity of HRH1 protein] which results in decreased susceptibility to Scopolamine] (PMID 19215234)
- Cimetidine inhibits the reaction [[Histamine binds to and results in increased activity of HRH2 protein] which results in decreased susceptibility to Scopolamine] (PMID 19215234)
- [[thioperamide results in increased abundance of Histamine] which results in increased activity of HRH2 protein] which results in decreased susceptibility to Scopolamine (PMID 11640976)
- [clobenpropit binds to and results in decreased activity of HRH3 protein] which results in decreased susceptibility to Scopolamine (PMID 16488453)
- [4-(benzodioxan-5-yl)-1-(indan-2-yl)piperazine binds to and results in increased activity of HTR1A] which results in decreased susceptibility to Scopolamine (PMID 10578133)
- N-(2-(4-(2-methoxyphenyl)-1-piperazinyl)ethyl)-N-(2-pyridinyl)cyclohexanecarboxamide inhibits the reaction [[4-(benzodioxan-5-yl)-1-(indan-2-yl)piperazine binds to and results in increased activity of HTR1A] which results in decreased susceptibility to Scopolamine] (PMID 10578133)
- Fatty Acids, Unsaturated deficiency promotes the reaction [Scopolamine results in increased expression of IFNG mRNA] (PMID 21161262)
- Fatty Acids, Unsaturated deficiency promotes the reaction [Scopolamine results in increased expression of IL1B mRNA] (PMID 21161262)
- Fatty Acids, Unsaturated deficiency promotes the reaction [Scopolamine results in increased expression of IL6 mRNA] (PMID 21161262)
- Scopolamine promotes the reaction [Fatty Acids, Unsaturated deficiency results in increased expression of IL6 mRNA] (PMID 21161262)
- Physostigmine inhibits the reaction [Scopolamine promotes the reaction [SK&F 82958 results in increased expression of JUN mRNA]] (PMID 11337201)
- Scopolamine promotes the reaction [SK&F 82958 results in increased expression of JUN mRNA] (PMID 11337201)
- Galantamine inhibits the reaction [Scopolamine results in decreased expression of NFE2L2 protein] (PMID 27346436)
- intybin inhibits the reaction [Scopolamine results in decreased expression of NFE2L2 protein] (PMID 27346436)
- Galantamine promotes the reaction [Scopolamine results in decreased secretion of NGF protein] (PMID 27346436)
- intybin inhibits the reaction [Scopolamine results in decreased secretion of NGF protein] (PMID 27346436)
- NGF protein results in decreased susceptibility to Scopolamine (PMID 16405025)
- Scopolamine inhibits the reaction [Pilocarpine results in increased expression of NGF mRNA] (PMID 8635431)
- Scopolamine inhibits the reaction [Pilocarpine results in increased expression of NOVA1 mRNA] (PMID 20470870)
- Scopolamine inhibits the reaction [Pilocarpine results in decreased expression of NOVA2 mRNA] (PMID 20470870)
- Scopolamine inhibits the reaction [Pilocarpine results in decreased expression of NTF3 mRNA] (PMID 8635431)
- Scopolamine inhibits the reaction [Pilocarpine results in increased expression of NTRK2 mRNA] (PMID 8635431)
- Scopolamine inhibits the reaction [Pilocarpine results in increased expression of NTRK3 mRNA] (PMID 8635431)
- Scopolamine inhibits the reaction [Haloperidol results in increased expression of PENK mRNA] (PMID 7637876)
- Piracetam inhibits the reaction [Scopolamine results in increased expression of PREP protein] (PMID 18318186)
- PREP protein results in increased susceptibility to Scopolamine (PMID 17244263)
- cyclo-L-glycyl-L-2-allylproline inhibits the reaction [Scopolamine results in increased expression of SYP protein] (PMID 20188767)
- TAC1 protein modified form results in decreased susceptibility to Scopolamine (PMID 20600432)
- VIP protein results in decreased susceptibility to Scopolamine (PMID 8208360)

Effects on cell and tissue processes:
- Galantamine inhibits the reaction [Scopolamine results in increased apoptotic process], in Neuroglia, Cell Line, Tumor (PMID 27346436)
- intybin inhibits the reaction [Scopolamine results in increased apoptotic process], in Neuroglia, Cell Line, Tumor (PMID 27346436)
- Scopolamine results in increased apoptotic process, in Neuroglia, Cell Line, Tumor (PMID 27346436)
- Galantamine inhibits the reaction [Scopolamine results in decreased cellular metabolic process], in Neuroglia, Cell Line, Tumor (PMID 27346436)
- intybin inhibits the reaction [Scopolamine results in decreased cellular metabolic process], in Neuroglia, Cell Line, Tumor (PMID 27346436)
- Scopolamine results in decreased cellular metabolic process, in Neuroglia, Cell Line, Tumor (PMID 27346436)
- Scopolamine results in increased detection of oxidative stress, in Neuroglia, Cell Line, Tumor (PMID 27346436)
- Scopolamine results in increased exploration behavior (PMID 2311721)
- Tetraethyl Lead promotes the reaction [Scopolamine results in increased exploration behavior] (PMID 2311721)
- intybin inhibits the reaction [Scopolamine results in decreased glutathione peroxidase activity], in Neuroglia, Cell Line, Tumor (PMID 27346436)
- Scopolamine results in decreased glutathione peroxidase activity, in Neuroglia, Cell Line, Tumor (PMID 27346436)
- Chlorpyrifos inhibits the reaction [Scopolamine results in increased locomotion involved in locomotory behavior] (PMID 31618664)
- Scopolamine results in increased locomotion involved in locomotory behavior (PMID 31618664)
- Cannabidiol inhibits the reaction [Scopolamine results in decreased memory] (PMID 16406104)
- Scopolamine results in decreased memory (PMID 16406104)
- [Scopolamine results in decreased positive regulation of P-type sodium:potassium-exchanging transporter activity] which results in decreased hydrolysis of Adenosine Monophosphate, in Brain (PMID 27450719)
- Scopolamine results in decreased purine ribonucleoside triphosphate catabolic process, in Brain (PMID 27450719)
- [Scopolamine results in decreased purine ribonucleoside triphosphate catabolic process] which results in decreased hydrolysis of Adenosine Diphosphate, in Brain (PMID 27450719)
- [Scopolamine results in decreased purine ribonucleoside triphosphate catabolic process] which results in decreased hydrolysis of Adenosine Triphosphate, in Brain (PMID 27450719)
- Scopolamine results in decreased purine ribonucleotide catabolic process, in Brain (PMID 27450719)
- [Scopolamine results in decreased purine ribonucleotide catabolic process] which results in decreased hydrolysis of Adenosine Monophosphate, in Brain (PMID 27450719)
- Galantamine inhibits the reaction [[Scopolamine results in increased reactive oxygen species metabolic process] which results in increased abundance of Reactive Oxygen Species], in Neuroglia, Cell Line, Tumor (PMID 27346436)
- intybin inhibits the reaction [[Scopolamine results in increased reactive oxygen species metabolic process] which results in increased abundance of Reactive Oxygen Species], in Neuroglia, Cell Line, Tumor (PMID 27346436)
- Scopolamine results in increased reactive oxygen species metabolic process, in Neuroglia, Cell Line, Tumor (PMID 27346436)
- [Scopolamine results in increased reactive oxygen species metabolic process] which results in increased abundance of Reactive Oxygen Species, in Neuroglia, Cell Line, Tumor (PMID 27346436)
- Scopolamine inhibits the reaction [Arecoline results in increased regulation of blood pressure], in Hippocampus (PMID 1874274)
- Scopolamine results in increased regulation of heart rate, in Cardiovascular System (PMID 2331611)
- Galantamine inhibits the reaction [Scopolamine affects regulation of mitochondrial membrane potential], in Neuroglia, Cell Line, Tumor, Mitochondria (PMID 27346436)
- intybin inhibits the reaction [Scopolamine affects regulation of mitochondrial membrane potential], in Neuroglia, Cell Line, Tumor, Mitochondria (PMID 27346436)
- Scopolamine affects regulation of mitochondrial membrane potential, in Neuroglia, Cell Line, Tumor, Mitochondria (PMID 27346436)
- Scopolamine affects regulation of nervous system process, in Neocortex (PMID 7922598)
- Galantamine inhibits the reaction [Scopolamine results in increased release of cytochrome c from mitochondria], in Neuroglia, Cell Line, Tumor, Mitochondria (PMID 27346436)
- intybin inhibits the reaction [Scopolamine results in increased release of cytochrome c from mitochondria], in Neuroglia, Cell Line, Tumor, Mitochondria (PMID 27346436)
- Scopolamine results in increased release of cytochrome c from mitochondria, in Neuroglia, Cell Line, Tumor, Mitochondria (PMID 27346436)
- intybin inhibits the reaction [Scopolamine results in decreased superoxide dismutase activity], in Neuroglia, Cell Line, Tumor (PMID 27346436)
- Scopolamine results in decreased superoxide dismutase activity, in Neuroglia, Cell Line, Tumor (PMID 27346436)
